Endometrial androgen target gene set
In Silico Analysis Identifies a Novel Role for Androgens in the Regulation of Human Endometrial Apoptosis. Elaine Marshall, et al. J Clin Endocrinol Metab. 2011 Nov;96(11):E1746-E1755. PMC3380091, F3

Pathway analysis of endometrial androgen target gene set. Note 12 of 15 androgen-regulated genes identified by in silico screening (indicated with multicolored circles) were predicted to interact in a single Metacore pathway centered on AR; intermediate molecules are indicated to show putative intermediate signaling molecules. Key shows the functional classification of the target genes and the arrows indicate predicted regulation (red, negative; green, positive).

Automatic matches of the figure's words to Homo sapiens gene names (unchecked): SHCBP1, TRH, ESR1, BAD, CCKBR, JAK2, MAOA, HIF1A
